Equation: pyridine + S-adenosyl-L-methionine = N-methylpyridinium + S-adenosyl-L-homocysteine
Left side:
- pyridine: CHEBI:16227; formula C5H5N, charge 0; SMILES c1ccncc1
- S-adenosyl-L-methionine [S-adenosyl-L-methionine zwitterion]: CHEBI:59789; formula C15H23N6O5S, charge 1; SMILES C[S+](CC[C@H]([NH3+])C(=O)[O-])C[C@H]1O[C@@H](n2cnc3c(N)ncnc32)[C@H](O)[C@@H]1O
Right side:
- N-methylpyridinium: CHEBI:15761; formula C6H8N, charge 1; SMILES C[n+]1ccccc1
- S-adenosyl-L-homocysteine [S-adenosyl-L-homocysteine zwitterion]: CHEBI:57856; formula C14H20N6O5S, charge 0; SMILES Nc1ncnc2c1ncn2[C@@H]1O[C@H](CSCC[C@H]([NH3+])C(=O)[O-])[C@@H](O)[C@H]1O
Reaction SMILES (left to right): C1=CC=NC=C1.C[S+](CC[C@H]([NH3+])C(=O)[O-])C[C@H]1O[C@@H](N2C=NC3=C2N=CN=C3N)[C@H](O)[C@@H]1O>>C[N+]1=CC=CC=C1.NC1=NC=NC2=C1N=CN2[C@@H]1O[C@H](CSCC[C@H]([NH3+])C(=O)[O-])[C@@H](O)[C@H]1O
Status: approved, chemically balanced.

Literature: PMID:3751119

Enzyme classification: EC 2.1.1.87, pyridine N-methyltransferase
Gene Ontology function: GO:0030760 pyridine N-methyltransferase activity
Cross-references: MetaCyc PYRIDINE-N-METHYLTRANSFERASE-RXN; Reactome R-HSA-175987.4; MetaCyc PYRIDINE-N-METHYLTRANSFERASE-RXN; KEGG R02862
Rhea entry RHEA:16893.
